TRNA-queuosine biosynthesis in Staphylococcus aureus (strain JH9)

Class: tRNA modification

Member: S-adenosylmethionine:tRNA ribosyltransferase-isomerase, gene queA (SaurJH9_1697), UniProt A5ITG4, EC 2.4.99.17
  7-aminomethyl-7-carbaguanosine(34) in tRNA + S-adenosyl-L-methionine = epoxyqueuosine(34) in tRNA + adenine + L-methionine + 2 H(+) [RHEA:32155]
  Location: Cytoplasm
  Function: Transfers and isomerizes the ribose moiety from AdoMet to the 7-aminomethyl group of 7-deazaguanine (preQ1-tRNA) to give epoxyqueuosine (oQ-tRNA).
  Evidence for the pathway: by sequence model
Member: NADPH-dependent 7-cyano-7-deazaguanine reductase, gene queF (SaurJH9_0751), UniProt A5IQT1, EC 1.7.1.13
  7-aminomethyl-7-carbaguanine + 2 NADP(+) = 7-cyano-7-carbaguanine + 2 NADPH + 3 H(+) [RHEA:13409]
  Location: Cytoplasm
  Evidence for the pathway: by sequence model
Member: Queuine tRNA-ribosyltransferase, gene tgt (SaurJH9_1696), UniProt A5ITG3, EC 2.4.2.29
  7-aminomethyl-7-carbaguanine + guanosine(34) in tRNA = 7-aminomethyl-7-carbaguanosine(34) in tRNA + guanine [RHEA:24104]
  Cofactors: Zn(2+)
  Evidence for the pathway: by sequence model
